glypican 3
KEGG ortholog K08109
Symbol: GPC3

[Pathways]
- Proteoglycans in cancer (map05205)

[Diseases]
- Heparan sulfate proteoglycan gene defects (H00493)
- Simpson-Golabi-Behmel syndrome (H01215)
- Nephroblastoma (H02301)

[Functional classification]
- KEGG Orthology (KO) > Brite Hierarchies > Protein families: signaling and cellular processes > Proteoglycans
- KEGG Orthology (KO) > Brite Hierarchies > Protein families: signaling and cellular processes > Glycosylphosphatidylinositol (GPI)-anchored proteins
- Proteoglycans > Cell surface proteoglycans > Glypican family (GPI-anchored HSPG)
- Glycosylphosphatidylinositol (GPI)-anchored proteins > Others

[Genes in model organisms]
- Homo sapiens (human): GPC3
- Mus musculus (house mouse): Gpc3
- Rattus norvegicus (rat): Gpc3
- Danio rerio (zebrafish): gpc3

[References]
- Davoodi J et al. The Simpson-Golabi-Behmel syndrome causative glypican-3, binds to and inhibits the dipeptidyl peptidase activity of CD26. Proteomics 7:2300-10 (2007) doi:10.1002/pmic.200600654
